Pathway figure: NMN-mediated longevity and the main reasons for decreasing NAD+ level with age
Paper: Role and Potential Mechanisms of Nicotinamide Mononucleotide in Aging. Sajid Ur Rahman, et al. Aging Dis. 2024 Apr 1;15(2). PMC10917541, F3
Possible Homo sapiens genes, matched automatically to the figure's text: TNKS, CD38, SIRT1

Caption: Hypothetical model of NMN-mediated longevity and the main reasons for decreasing NAD+ level with age. NMN may exploit the mechanism for lifespan extension by mitohormesis, which may depend on the AMPK/SIRT1/FOXO pathway. On the other hand, NAD+ degradation accelerates due to DNA damage, chronic oxidative stress, inflammation and consumption of higher NAD+ enzymes such as sirtuins, CD38, CD157, TNKS, poly-adenosine diphosphate ribose polymerase, etc. When NAD+ levels decrease, dysregulation of mitochondrial energy production may occur, leading to aging and decreasing lifespan extension. Supplementation with NMN reverses the aging process, promotes NAD+ levels, and prevents age-related disorders
